A KEGG module

## Reaction steps
1) UDP-N,N'-diacetylbacillosamine => 2,4-Diacetamido-2,4,6-trideoxy-D-mannopyranose. UDP-N,N'-diacetylbacillosamine + H2O <=> UDP + 2,4-Diacetamido-2,4,6-trideoxy-D-mannopyranose (R10187, EC 3.2.1.184); catalysed by GDP/UDP-N,N'-diacetylbacillosamine 2-epimerase (hydrolysing) (legG, neuC2, K18429).
2) 2,4-Diacetamido-2,4,6-trideoxy-D-mannopyranose => N,N'-Diacetyllegionaminate. 2,4-Diacetamido-2,4,6-trideoxy-D-mannopyranose + Phosphoenolpyruvate + H2O <=> N,N'-Diacetyllegionaminate + Orthophosphate (R10304, EC 2.5.1.101); catalysed by N,N'-diacetyllegionaminate synthase (legI, neuB2, K18430).
3) N,N'-Diacetyllegionaminate => CMP-N,N'-diacetyllegionaminate. CTP + N,N'-Diacetyllegionaminate <=> CMP-N,N'-diacetyllegionaminate + Diphosphate (R10182, EC 2.7.7.82); catalysed by CMP-N,N'-diacetyllegionaminic acid synthase (legF, ptmB, K18431).

## Required orthologs, block by block
1) GDP/UDP-N,N'-diacetylbacillosamine 2-epimerase (hydrolysing) (legG, neuC2, K18429)
2) N,N'-diacetyllegionaminate synthase (legI, neuB2, K18430)
3) CMP-N,N'-diacetyllegionaminic acid synthase (legF, ptmB, K18431)

## Logical definition
K18429 K18430 K18431

## Organisms with the complete set
  54 genomes: Bacteria 54
  Including Pseudomonas solani Sm006, Legionella pneumophila subsp. pneumophila Philadelphia 1 (serogroup 1), Legionella pneumophila subsp. pneumophila HL06041035 (serogroup 1), Legionella pneumophila subsp. pneumophila Lorraine (serogroup 1), Legionella pneumophila subsp. pneumophila LPE509, Legionella pneumophila subsp. pneumophila Thunder Bay

This module is CMP-Leg5Ac7Ac biosynthesis, UDP-BacNAc4NAc => CMP-Leg5Ac7Ac.
KEGG module M01011
Class: Pathway modules > Glycan metabolism > Nucleotide sugar biosynthesis

## Pathways
  O-Antigen nucleotide sugar biosynthesis (map00541)
  Metabolic pathways (map01100)
  Biosynthesis of nucleotide sugars (map01250)

## Reaction modules
  RM042  Nucleotide sugar biosynthesis, type 4

## References
  Schoenhofen IC et al. Biosynthesis of Legionaminic Acid and Its Incorporation Into Glycoconjugates. Methods Enzymol 597:187-207 (2017) doi:10.1016/bs.mie.2017.06.042
